Pathway figure: UV damage and EGCG repair of collagen network layers in photoaged skin
Paper: Beneficial Effects of Epigallocatechin Gallate in Preventing Skin Photoaging: A Review. Jiaqiang Sun, et al. Molecules. 2024 Nov;29(22). PMC11596539, F3
Automatic matches of the figure's words to Homo sapiens gene names (unchecked): EGFR, SMAD2, SMAD3

Caption: Mechanisms of UV damage and EGCG repair of collagen network layers in photoaged skin. EGCG inhibits activated protein-1 (AP-1) and nuclear transcription factor-κB (NF-κB), contributing to decreased expression of matrix metalloproteinases (MMPs) and increased collagen synthesis through the epidermal growth factor receptor (EGFR), mitogen-activated protein kinase family (MAPK) signaling pathway, tumor necrosis factor-α (TNF-α), and transcriptional growth factor-β (TGF-β). AP-1 also inhibits collagen synthesis by inhibiting the transcription factors Smad 2 and Smad 3. ERK, extracellular signal-regulated kinase; p38, p38 mitogen-activated protein kinase; JNK, C-Jun N-terminal kinase; TβRI/II, transforming growth factor-β type I/II receptor; TNFR, tumor necrosis factor receptor
